Organism: Ambystoma mexicanum (Axolotl)

Member: 5,6-dihydroxyindole-2-carboxylic acid oxidase, gene TYRP1, UniProt P55027, EC 1.14.18.-
  2 5,6-dihydroxyindole-2-carboxylate + O2 => 2 indole-5,6-quinone-2-carboxylate + 2 H2O [RHEA:68388]
  Cofactors: Cu(2+), Zn(2+)
  Location: Melanosome membrane; Single-pass type I membrane protein
  Evidence for the pathway: by similarity

Pathway: melanin biosynthesis (pigment biosynthesis) in Ambystoma mexicanum (Axolotl).
